Text mining of the figure suggests these Homo sapiens genes: SERPING1, CLU, RELN, PLA1A, TAC1, ELN, MYOC, CFB, SFRP2, CFH, LAMA4, VEGFA, CCL2, SPARC, SLIT3, PF4, SPP1, ISG15, PCSK9, COL1A1, FGF7, TNC, TIMP2, AGT, SLIT2, LIF, CD81, CTSG, ITGA1, IGDCC4, SELE, RECK, SDC2, MME, FGFR4, ROR2, CALD1, SDC3

Caption: Crosstalk pathway. A. Circular layout of protein-protein interaction network representing interactions (lines) between over-expressed genes in adjacent mucosa (purple) and in tumor (orange). Nodes with a green border symbolize membrane proteins whereas red were used to represent secreted proteins B. Abstraction of the network in which only crosstalk interactions were drawn, using Cerebral view from Cytoscape.
Paper: Aberrant gene expression in mucosa adjacent to tumor reveals a molecular crosstalk in colon cancer. Rebeca Sanz-Pamplona, et al. Mol Cancer. 2014;13:46-46. PMC4023701, Figure 5
Pathway figure: Crosstalk pathway
